TPGS1 (Homo sapiens): relations recorded in Comparative Toxicogenomics Database

TPGS1 is affected by 17beta-estradiol [PMID 31614463, 32622090]; 4,4'-sulfonyldiphenol [PMID 31601247]; Arsenic [PMID 24525453]; aristolochic acid A [PMID 33212167]; cisplatin [PMID 27392435]; dicrotophos [PMID 28302478]; silicon dioxide [PMID 25895662]; sodium arsenite [PMID 34032870]; valproic acid [PMID 29154799].